Caption: Insulin resistance associated with obesity, especially central, occurs due to pre-receptor, receptor and/or post-receptor impairments, mainly secondary to elevated FFA, hyperinsulinemia and increased cytokines. Insulin access to the interstitial space (pre-receptor impairment) may be induced by the excess of FFA and their metabolites as well by endothelial dysfunction secondary to increased circulating insulin. Hyperinsulinemia, secondary to the decrease of FFA-induced insulin clearance and the increase of insulin secretion, causes downregulation of insulin receptors (receptor impairment). In addition, insulin receptor downstream signaling (post-receptor impairment) is inhibited by FFA and cytokines. Increased intracellular FFA also contribute to excessive production of ATP, oxidative stress and mitochondrial dysfunction, production of reactive oxidative species, endoplasmic reticulum stress and lipid storage and accumulation of non-oxidative toxic derivatives (dyacylgycerol and ceramide). The aforementioned factors also activate inflammation pathways. Independently of the upstream or downstream level of the insulin receptor impairment, insulin resistance occurs by the inhibition of the phosphorylation of the insulin receptor substrates (IRS-1 or 2) and the subsequent inhibition of PI3K pathway, responsible for metabolic effects. Consequently to this inhibition occurs 1) decrease in the activation of GLUT-4 which impairs glucose uptake; 2) increase of glucose production by the liver (either by inhibiting glucogenesis and/or promoting glycogenolysis) and 3) increase of de novo lipogenesis, storage of lipid (lipid droplets) and toxic derivatives. On the other hand, the insulin receptor substrate, Shc, is spared from inhibition by FFA or cytokines and is stimulated by hyperinsulinemia. Consequently, MAPK pathway (mitogenic) is activated leading to anti-apoptotic and proliferation effects, culminating with tissue growth. Metabolic and non-metabolic consequences of IR and ectopic accumulation of fat are: hyperglycemia, hypertriglyceridemia, acanthosis nigricans, neoplasias, steatosis, cell growth or apoptosis or cell dysfunction.FFA: free fatty acids; IRS: insulin receptor substrates; MAPK: mitogen-activated protein kinase; PI3K: phosphoinositide 3-kinase; DAG: dyacylgycerol; ROS: reactive oxidative species; ERS: endoplasmic reticulum stress, AN: acanthosis nigricans.
Paper: Obesity, insulin resistance and comorbidities – Mechanisms of association. Ana Valeria B. Castro, et al. Arq Bras Endocrinol Metabol. ;58(6):600-609. PMC4423826, F3
Pathway figure: Obesity, insulin resistance and comorbidities – Mechanisms of association
